One subsystem of iSFxv_1172, a genome-scale metabolic model of Shigella flexneri 2002017: 1 reaction and 1 gene.

reaction | equation | compartment | EC | gene rule | PMID
3-oxoadipyl-CoA thiolase | CoA + 3-Oxoadipyl-CoA => Acetyl-CoA + Succinyl-CoA | cytosol | 2.3.1.16, 2.3.1.174 | yqeF [SFxv_3128] | -

Subsystem: Benzoate degradation